Text mining of the figure suggests these Homo sapiens genes: F2, PPARGC1A, TACSTD2, CLCA1, SNTB1, SLC26A2, PMEPA1, ITGBL1

Caption: Bipartite network with the resulting monotonically expressed genes (MEGs) and the corresponding candidate repurposed drugs that are predicted to influence their expression. Monotonically over- and under-expressed genes are presented as circular nodes with red and green color respectively and drugs with grey rhombus-shaped nodes.
Paper: Colon Cancer Progression Is Reflected to Monotonic Differentiation in Gene Expression and Pathway Deregulation Facilitating Stage–specific Drug Repurposing. MARILENA M. BOURDAKOU, et al. Cancer Genomics Proteomics. 2021 Nov-Dec;18(6):757-769. PMC8569813, F2
Pathway figure: Colon Cancer Progression Is Reflected to Monotonic Differentiation in Gene Expression and Pathway Deregulation Facilitating Stage–specific Drug Repurposing
